20-Oxo-5-O-beta-mycaminosyltylactone (cpd31328) in ModelSEED biochemistry

formula C31H52NO9, charge 1, mass 581.3564; SMILES CC[C@H]1OC(=O)C[C@@H](O)[C@H](C)[C@@H](O[C@@H]2O[C@H](C)[C@@H](O)[C@H]([NH+](C)C)[C@H]2O)[C@@H](CC=O)C[C@@H](C)C(=O)/C=C/C(C)=C/[C@@H]1C; InChIKey FERSDKADYZRIAA-CQGKBTLCSA-O

Synonyms: (4R,5S,6S,7R,9R,11E,13E,15S,16R)-16-ethyl-4-hydroxy-5,9,13,15-tetramethyl-2,10-dioxo-7-(2-oxoethyl)oxacyclohexadeca-11,13-dien-6-yl 3,6-dideoxy-3-(dimethylazaniumyl)-beta-D-glucopyranoside; 20-oxo-5-O-beta-D-mycaminosyltylonolide; 23-Deoxy-5-O-beta-mycaminosyltylonolide; 23-deoxy-O-beta-mycaminosyltylonolide

KEGG C20760; MetaCyc CPD-15945; ChEBI 76803

Formed in:
- 2 NADPH + 2 O2 + 2 H+ + 5-O-beta-D-Mycaminosyltylactone => 3 H2O + 2 NADP + 20-Oxo-5-O-beta-mycaminosyltylactone (rxn39722)
- O2 + 2 H+ + 2 Reduced-ferredoxins + 20-dehydro,23-deoxy-O-mycaminosyltylonolide <=> 2 H2O + 2 Oxidized-ferredoxins + 20-Oxo-5-O-beta-mycaminosyltylactone (rxn48491)
Consumed in:
- NADPH + O2 + H+ + 20-Oxo-5-O-beta-mycaminosyltylactone => H2O + NADP + 5-O-beta-D-Mycaminosyltylonolide (rxn40402, EC 1.14.13.186)
- O2 + 2 H+ + 2 Reduced-ferredoxins + 20-Oxo-5-O-beta-mycaminosyltylactone <=> H2O + 5-O-beta-D-Mycaminosyltylonolide + 2 Oxidized-ferredoxins (rxn42122, EC 1.14.15.34)
- O2 + 2 H+ + 20-Oxo-5-O-beta-mycaminosyltylactone + 2 reduced [2Fe-2S]-[ferredoxin] <=> H2O + 5-O-beta-D-Mycaminosyltylonolide + 2 oxidized [2Fe-2S]-[ferredoxin] (rxn49629)